Receptor: BCAM
Organism: Homo sapiens
Protein name: Basal cell adhesion molecule

Ligands in cell-cell communication lists:
- LAMA5 (Laminin subunit alpha-5): listed by Baccin 2019 (via LIANA), CellTalkDB, Cellinker (via LIANA), ConnectomeDB2025, EMBRACE (via LIANA), ICELLNET v2, LIANA consensus, LRdb, NicheNet v2, OmniPath ligrecextra, Ramilowski 2015, connectomeDB2020, iTALK; ECM interaction; secreted ligand; literature supported; PMID 12244066, 11133776, 33961781
- FGFR4 (Fibroblast growth factor receptor 4): listed by Cellinker (via LIANA)